Fatty acid metabolism (octadecenoic acid in Acinetobacter baumannii ATCC 19606 = CIP 70.34 = JCM 6841
Subsystem of Curated model of A. baumannii ATCC 19606 (BioModels MODEL2406250008), a genome-scale metabolic model of Acinetobacter baumannii ATCC 19606 = CIP 70.34 = JCM 6841. It holds 1 reaction and 24 genes.

- (9Z)-Octadecenoic acid + 9 CoA + 8 FAD + 8 NAD+ + ATP -> 9 Acetyl-CoA + 8 FADH2 + 8 NADH + AMP + Diphosphate in the cytoplasm. oxidation of octadecenoic acid (EC 6.2.1.3, 1.3.99.-, 1.3.99.3, 1.3.99.13, 4.2.1.17, 1.1.1.35, 2.3.1.16, 2.3.1.9, 1.3.99.7), encoded by PROKKA_00477 and (PROKKA_03590 or PROKKA_02492 or PROKKA_00821) and PROKKA_02218 and (PROKKA_03336 or PROKKA_00914) and (PROKKA_02348 or PROKKA_01590 or PROKKA_03335) and (PROKKA_00996 or PROKKA_00568 or PROKKA_03338 or PROKKA_03672 or PROKKA_03728 or PROKKA_03089 or PROKKA_01638 or PROKKA_02023 or PROKKA_03742 or PROKKA_03721 or PROKKA_03671 or PROKKA_00204 or PROKKA_00821 or PROKKA_00997) and PROKKA_00822.

Genes: PROKKA_00477, PROKKA_03590, PROKKA_02492, PROKKA_00821, PROKKA_02218, PROKKA_03336, PROKKA_00914, PROKKA_02348, PROKKA_01590, PROKKA_03335, PROKKA_00996, PROKKA_00568, PROKKA_03338, PROKKA_03672, PROKKA_03728, PROKKA_03089, PROKKA_01638, PROKKA_02023, PROKKA_03742, PROKKA_03721, PROKKA_03671, PROKKA_00204, PROKKA_00997, PROKKA_00822